MNXR198937: Dipeptide transport via ABC system gly met

Reaction: Gly Met (MNXM1370110) [side 1] + H(+) (MNXM1) [side 1] + ADP (MNXM40333) [side 1] + phosphate (MNXM9) [side 1] = Gly Met (MNXM1370110) [side 2] + ATP (MNXM3) [side 1] + H2O (WATER) [side 1]
Mass and charge balanced. Transport between compartments.
Compounds:
- Gly Met (MNXM1370110; biggM:gly_met__L)
- H(+) (MNXM1; mnx:PROTON), H, charge 1, SMILES [H+]
- ADP (MNXM40333; chebi:456216), C10H12N5O10P2, charge -3, SMILES NC1=NC=NC2=C1N=CN2[C@@H]1O[C@H](COP(=O)([O-])OP(=O)([O-])[O-])[C@@H](O)[C@H]1O
- phosphate (MNXM9; chebi:43474), HO4P, charge -2, SMILES [H]OP(=O)([O-])[O-]
- ATP (MNXM3; chebi:30616), C10H12N5O13P3, charge -4, SMILES NC1=NC=NC2=C1N=CN2[C@@H]1O[C@H](COP(=O)([O-])OP(=O)([O-])OP(=O)([O-])[O-])[C@@H](O)[C@H]1O
- H2O (WATER; mnx:WATER), H2O, charge 0, SMILES [H]O[H]

The same reaction in each source database:
- BiGG DIPEPabc11 (Dipeptide transport via ABC system gly met): ADP C10H12N5O10P2 [cytosol] + H+ [cytosol] + Phosphate [cytosol] + Gly Met C7H14N2O3S [cytosol] = ATP C10H12N5O13P3 [cytosol] + H2O H2O [cytosol] + Gly Met C7H14N2O3S [extracellular]
